Nucleotide Metabolism in Geobacter metallireducens
Subsystem of Feist2014 - Geobacter metallireducens GS-15 metabolism (BioModels MODEL2204190002), a genome-scale metabolic model of Geobacter metallireducens. It holds 84 reactions and 88 genes.

reaction | equation | compartment | EC | gene rule | PMID
ADK1: adenylate kinase | AMP + ATP <-> 2 ADP | cytosol | 2.7.4.3 | Gmet_0647 | -
ADK3: adentylate kinase (GTP) | AMP + GTP <-> ADP + GDP | cytosol | 2.7.4.10, 2.7.4.4 | Gmet_0647 | -
ADK4: adentylate kinase (ITP) | AMP + ITP <-> ADP + IDP | cytosol | - | Gmet_0647 | -
ADNK1: adenosine kinase | Adenosine + ATP -> ADP + AMP + H+ | cytosol | 2.7.1.20 | Gmet_2683 | -
ADPRDP: ADPribose diphosphatase | ADPribose + H2O -> AMP + 2 H+ + alpha-D-Ribose 5-phosphate | cytosol | 3.6.1.13 | Gmet_0048 or Gmet_1790 or Gmet_1170 or Gmet_0988 | -
CBPS: carbamoyl-phosphate synthase (glutamine-hydrolysing) | 2 ATP + L-Glutamine + H2O + Bicarbonate -> 2 ADP + Carbamoyl phosphate + L-Glutamate + 2 H+ + Phosphate | cytosol | 6.3.5.5 | (Gmet_1771 and Gmet_1774) or (Gmet_0661 and Gmet_1771) | -
ASPCT: aspartate carbamoyltransferase | L-Aspartate + Carbamoyl phosphate -> N-Carbamoyl-L-aspartate + H+ + Phosphate | cytosol | 2.1.3.2 | Gmet_1769 | -
DHORTS: dihydroorotase | (S)-Dihydroorotate + H2O <-> N-Carbamoyl-L-aspartate + H+ | cytosol | 3.5.2.3 | Gmet_1770 | -
CMPDAi: CMP deaminase | CMP + H+ + H2O -> Ammonium + UMP | cytosol | 3.5.4.12 | Gmet_1622 or Gmet_0239 | -
URIDK1: uridylate kinase (UMP) | ATP + UMP -> ADP + UDP | cytosol | - | Gmet_1252 | -
CSND: Cytosine deaminase | Cytosine + H+ + H2O -> Ammonium + Uracil | cytosol | 3.5.4.1 | Gmet_3524 | -
UPPRT: uracil phosphoribosyltransferase | 5-Phospho-alpha-D-ribose 1-diphosphate + Uracil -> Diphosphate + UMP | cytosol | 2.4.2.9 | Gmet_1768 | -
CYTK1: cytidylate kinase (CMP) | ATP + CMP <-> ADP + CDP | cytosol | 2.7.4.14 | Gmet_0865 | -
NDPK3: nucleoside-diphosphate kinase (ATP:CDP) | ATP + CDP <-> ADP + CTP | cytosol | 2.7.4.6 | Gmet_2686 | -
NTPP4: Nucleoside triphosphate pyrophosphorylase (ctp) | CTP + H2O -> CMP + H+ + Diphosphate | cytosol | 3.6.1.65, 3.6.1.8, 3.6.1.9 | Gmet_2399 | -
RNDR3: ribonucleoside-diphosphate reductase (CDP) | CDP + Reduced thioredoxin -> dCDP + H2O + Oxidized thioredoxin | cytosol | 1.17.4.1 | Gmet_1297 | -
CYTK2: cytidylate kinase (dCMP) | ATP + dCMP <-> ADP + dCDP | cytosol | 2.7.4.14 | Gmet_0865 | -
NDPK7: nucleoside-diphosphate kinase (ATP:dCDP) | ATP + dCDP <-> ADP + dCTP | cytosol | 2.7.4.6 | Gmet_2686 | -
NTPP3: Nucleoside triphosphate pyrophosphorylase (dctp) | dCTP + H2O -> dCMP + H+ + Diphosphate | cytosol | 3.6.1.12, 3.6.1.65, 3.6.1.9 | Gmet_2399 | -
DCMPDAi: dCMP deaminase | dCMP + H+ + H2O -> dUMP + Ammonium | cytosol | 3.5.4.12 | Gmet_1622 or Gmet_0239 | -
TMDS: thymidylate synthase | dUMP + 5,10-Methylenetetrahydrofolate -> 7,8-Dihydrofolate + dTMP | cytosol | 2.1.1.45 | Gmet_0378 | -
DTMPK: dTMP kinase | ATP + dTMP <-> ADP + dTDP | cytosol | 2.7.4.9 | Gmet_2318 or Gmet_3250 | -
NDPK4: nucleoside-diphosphate kinase (ATP:dTDP) | ATP + dTDP <-> ADP + dTTP | cytosol | 2.7.4.6 | Gmet_2686 | -
NTPP7: Nucleoside triphosphate pyrophosphorylase (dttp) | dTTP + H2O -> dTMP + H+ + Diphosphate | cytosol | 3.6.1.19, 3.6.1.9 | Gmet_2399 | -
DADNC: diadenylate cyclase | 2 ATP -> cyclic diadenosine monophosphate + 2 Diphosphate | cytosol | - | Gmet_1168 or Gmet_1888 | -
DGUNC: diguanylate cyclase | 2 GTP -> cyclic diguanosine monophosphate + 2 Diphosphate | cytosol | - | Gmet_0043 or Gmet_0049 or Gmet_0069 or Gmet_0773 or Gmet_0840 or Gmet_1298 or Gmet_1706 or Gmet_1914 or Gmet_1917 or Gmet_2425 or Gmet_2721 or Gmet_2982 or Gmet_0700 or Gmet_0782 or Gmet_0957 or Gmet_0987 or Gmet_2629 or Gmet_3085 | -
CDGUNPD: cyclic bis(3->5')diguanylate phosphodiesterase | cyclic diguanosine monophosphate + H2O -> 5'-Phosphoguanylyl(3'->5')guanosine + H+ | cytosol | - | Gmet_0700 or Gmet_0782 or Gmet_0957 or Gmet_0987 or Gmet_2417 or Gmet_2629 or Gmet_3085 or Gmet_0849 or Gmet_1365 or Gmet_1919 or Gmet_1991 or Gmet_2559 or Gmet_2714 or Gmet_2999 or Gmet_3275 or Gmet_3476 or Gmet_0018 or Gmet_1560 or Gmet_2817 | -
LDGUNPD: linear diguanylate phosphodiesterase | 5'-Phosphoguanylyl(3'->5')guanosine + H2O -> 2 GMP + H+ | cytosol | - | - | -
GK1: guanylate kinase (GMP:ATP) | ATP + GMP <-> ADP + GDP | cytosol | 2.7.4.8 | Gmet_2327 | -
GUAPRTr: guanine phosphoribosyltransferase | Guanine + 5-Phospho-alpha-D-ribose 1-diphosphate <-> GMP + Diphosphate | cytosol | 2.4.2.8 | Gmet_2716 | -
DHORD5: dihydroorotic acid (menaquinone-8) | (S)-Dihydroorotate + Menaquinone 8 -> Menaquinol 8 + Orotate | cytosol | 1.3.3.1 | Gmet_1841 and Gmet_1842 | -
ORPT: orotate phosphoribosyltransferase | Orotidine 5'-phosphate + Diphosphate <-> Orotate + 5-Phospho-alpha-D-ribose 1-diphosphate | cytosol | 2.4.2.10 | Gmet_1938 | -
ADPT: adenine phosphoribosyltransferase | Adenine + 5-Phospho-alpha-D-ribose 1-diphosphate -> AMP + Diphosphate | cytosol | 2.4.2.7 | Gmet_1422 | -
GLUPRT: glutamine phosphoribosyldiphosphate amidotransferase | L-Glutamine + H2O + 5-Phospho-alpha-D-ribose 1-diphosphate -> L-Glutamate + Diphosphate + 5-Phospho-beta-D-ribosylamine | cytosol | 2.4.2.14 | Gmet_1939 | -
PRAGS: phosphoribosylglycinamide synthetase | ATP + Glycine + 5-Phospho-beta-D-ribosylamine -> ADP + N1-(5-Phospho-D-ribosyl)glycinamide + H+ + Phosphate | cytosol | 6.3.4.13 | Gmet_2904 | -
GARFT: phosphoribosylglycinamide formyltransferase | 10-Formyltetrahydrofolate + N1-(5-Phospho-D-ribosyl)glycinamide <-> N2-Formyl-N1-(5-phospho-D-ribosyl)glycinamide + H+ + 5,6,7,8-Tetrahydrofolate | cytosol | 2.1.2.2 | Gmet_1845 | -
PRFGS: phosphoribosylformylglycinamidine synthase | ATP + N2-Formyl-N1-(5-phospho-D-ribosyl)glycinamide + L-Glutamine + H2O -> ADP + 2-(Formamido)-N1-(5-phospho-D-ribosyl)acetamidine + L-Glutamate + H+ + Phosphate | cytosol | 6.3.5.3 | Gmet_1940 and Gmet_1941 | -
PRAIS: phosphoribosylaminoimidazole synthase | ATP + 2-(Formamido)-N1-(5-phospho-D-ribosyl)acetamidine -> ADP + 5-amino-1-(5-phospho-D-ribosyl)imidazole + 2 H+ + Phosphate | cytosol | 6.3.3.1 | Gmet_1844 | -
AIRCr: phosphoribosylaminoimidazole carboxylase | 5-amino-1-(5-phospho-D-ribosyl)imidazole + CO2 <-> 5-amino-1-(5-phospho-D-ribosyl)imidazole-4-carboxylate + H+ | cytosol | 4.1.1.21 | Gmet_2903 | -
PRASCS: phosphoribosylaminoimidazolesuccinocarboxamide synthase | 5-amino-1-(5-phospho-D-ribosyl)imidazole-4-carboxylate + L-Aspartate + ATP <-> (S)-2-[5-Amino-1-(5-phospho-D-ribosyl)imidazole-4-carboxamido]succinate + ADP + H+ + Phosphate | cytosol | 6.3.2.6 | Gmet_0916 | -
ADSL2: adenylosuccinate lyase | (S)-2-[5-Amino-1-(5-phospho-D-ribosyl)imidazole-4-carboxamido]succinate -> 5-Amino-1-(5-Phospho-D-ribosyl)imidazole-4-carboxamide + Fumarate | cytosol | 4.3.2.2 | Gmet_1943 | -
AICART: phosphoribosylaminoimidazolecarboxamide formyltransferase | 10-Formyltetrahydrofolate + 5-Amino-1-(5-Phospho-D-ribosyl)imidazole-4-carboxamide <-> 5-Formamido-1-(5-phospho-D-ribosyl)imidazole-4-carboxamide + 5,6,7,8-Tetrahydrofolate | cytosol | 2.1.2.3 | Gmet_2905 | -
IMPC: IMP cyclohydrolase | H2O + IMP <-> 5-Formamido-1-(5-phospho-D-ribosyl)imidazole-4-carboxamide | cytosol | 3.5.4.10 | Gmet_2905 | -
GART: GAR transformylase-T | ATP + Formate + N1-(5-Phospho-D-ribosyl)glycinamide -> ADP + N2-Formyl-N1-(5-phospho-D-ribosyl)glycinamide + H+ + Phosphate | cytosol | 2.1.2, 2.1.2.- | Gmet_3193 | -
HXPRT: hypoxanthine phosphoribosyltransferase (Hypoxanthine) | Hypoxanthine + 5-Phospho-alpha-D-ribose 1-diphosphate -> IMP + Diphosphate | cytosol | 2.4.2.8 | Gmet_2716 | -
ADSS: adenylosuccinate synthase | L-Aspartate + GTP + IMP -> N6-(1,2-Dicarboxyethyl)-AMP + GDP + 2 H+ + Phosphate | cytosol | 6.3.4.4 | Gmet_3260 | -
ADSL1: adenylosuccinate lyase | N6-(1,2-Dicarboxyethyl)-AMP -> AMP + Fumarate | cytosol | 4.3.2.2 | Gmet_1943 | -
IMPD: IMP dehydrogenase | H2O + IMP + Nicotinamide adenine dinucleotide -> H+ + Nicotinamide adenine dinucleotide - reduced + Xanthosine 5'-phosphate | cytosol | 1.1.1.205 | Gmet_2293 | -
GMPS2: GMP synthase | ATP + L-Glutamine + H2O + Xanthosine 5'-phosphate -> AMP + L-Glutamate + GMP + 2 H+ + Diphosphate | cytosol | 6.3.5.2 | Gmet_2292 | -
GDPDPK: GDP diphosphokinase | ATP + GDP -> AMP + H+ + Guanosine 3',5'-bis(diphosphate) | cytosol | 2.7.6.5 | Gmet_2325 | -
PPGPPDP: guanosine-3',5'-bis(diphosphate) 3'-diphosphatase | H2O + Guanosine 3',5'-bis(diphosphate) -> GDP + Diphosphate | cytosol | 3.1.7.2 | Gmet_2399 | -
GTPDPK: GTP diphosphokinase | ATP + GTP -> AMP + Guanosine 3'-diphosphate 5'-triphosphate + H+ | cytosol | 2.7.6.5 | Gmet_2325 | -
GDPTPDP: guanosine 3'-diphosphate 5'-triphosphate 3'-diphosphatase | Guanosine 3'-diphosphate 5'-triphosphate + H2O -> GTP + Diphosphate | cytosol | 3.1.7.2 | Gmet_2399 | -
MCSNAH: 5-Methylcytosine aminohydrolase | 5-Methylcytosine + H+ + H2O -> Ammonium + Thymine | cytosol | 3.5.2.3 | Gmet_3524 | -
MTAP: 5'-methylthioadenosine phosphorylase | 5-Methylthioadenosine + Phosphate -> 5-Methylthio-5-deoxy-D-ribose 1-phosphate + Adenine | cytosol | 2.4.2.28 | Gmet_2684 | -
MTRIi: 5-methylthioribose-1-phosphate isomerase irreversible | 5-Methylthio-5-deoxy-D-ribose 1-phosphate -> 5-Methylthio-5-deoxy-D-ribulose 1-phosphate | cytosol | 5.3.1.23 | Gmet_0072 | -
ADD: adenine deaminase | Adenine + H+ + H2O -> Hypoxanthine + Ammonium | cytosol | 3.5.4.2 | Gmet_2201 | -
PUNP1: purine-nucleoside phosphorylase (Adenosine) | Adenosine + Phosphate <-> Adenine + alpha-D-Ribose 1-phosphate | cytosol | 2.4.2.1 | Gmet_1274 | -
NADPC: nicotinamide adenine dinucleotide phosphate cyclase | Nicotinamide adenine dinucleotide phosphate -> 3',5'-cyclic adenosine monophosphate-2'-phosphate + NMN | cytosol | - | Gmet_0945 or Gmet_1989 | -
CAMPP: 3',5'-cyclic adenylate-2'-phosphate 2'-phosphatase | 3',5'-cyclic adenosine monophosphate-2'-phosphate + H2O -> cAMP + H+ + Phosphate | cytosol | - | - | -
PDE1: 3',5'-cyclic-nucleotide phosphodiesterase | cAMP + H2O -> AMP + H+ | cytosol | 3.1.4.17 | - | -
NDPK1: nucleoside-diphosphate kinase (ATP:GDP) | ATP + GDP <-> ADP + GTP | cytosol | 2.7.4.6 | Gmet_2686 | -
NDPK2: nucleoside-diphosphate kinase (ATP:UDP) | ATP + UDP <-> ADP + UTP | cytosol | 2.7.4.6 | Gmet_2686 | -
CTPS1: CTP synthase (NH3) | ATP + Ammonium + UTP -> ADP + CTP + 2 H+ + Phosphate | cytosol | 6.3.4.2 | Gmet_1276 | -
CTPS2: CTP synthase (glutamine) | ATP + L-Glutamine + H2O + UTP -> ADP + CTP + L-Glutamate + 2 H+ + Phosphate | cytosol | 6.3.4.2 | Gmet_1276 | -
NTPP8: Nucleoside triphosphate pyrophosphorylase (utp) | H2O + UTP -> H+ + Diphosphate + UMP | cytosol | 3.6.1.8, 3.6.1.9 | Gmet_2399 | -
NTPP10: Nucleoside triphosphate pyrophosphorylase (ditp) | dITP + H2O -> dIMP + H+ + Diphosphate | cytosol | 3.6.1.19 | Gmet_1875 | -
NTPP11: Nucleoside triphosphate pyrophosphorylase (xtp) | H2O + XTP -> H+ + Diphosphate + Xanthosine 5'-phosphate | cytosol | 3.6.1.19 | Gmet_1875 | -
NTPP2: Nucleoside triphosphate pyrophosphorylase (gtp) | GTP + H2O -> GMP + H+ + Diphosphate | cytosol | 3.6.1.-, 3.6.1.8, 3.6.1.9 | Gmet_2399 | -
NTPP6: Nucleoside triphosphate pyrophosphorylase (atp) | ATP + H2O -> AMP + H+ + Diphosphate | cytosol | 3.6.1.8, 3.6.1.9 | Gmet_2399 | -
OMPDC: orotidine-5'-phosphate decarboxylase | H+ + Orotidine 5'-phosphate -> CO2 + UMP | cytosol | 4.1.1.23 | Gmet_1355 | -
RNDR1: ribonucleoside-diphosphate reductase (ADP) | ADP + Reduced thioredoxin -> dADP + H2O + Oxidized thioredoxin | cytosol | 1.17.4.1 | Gmet_1297 | -
DADK: deoxyadenylate kinase | ATP + dAMP <-> ADP + dADP | cytosol | 2.7.4.11 | Gmet_0647 | -
NDPK8: nucleoside-diphosphate kinase (ATP:dADP) | ATP + dADP <-> ADP + dATP | cytosol | 2.7.4.6 | Gmet_2686 | -
NTPP5: Nucleoside triphosphate pyrophosphorylase (datp) | dATP + H2O -> dAMP + H+ + Diphosphate | cytosol | 3.6.1.19, 3.6.1.9 | Gmet_2399 | -
RNDR2: ribonucleoside-diphosphate reductase (GDP) | GDP + Reduced thioredoxin -> dGDP + H2O + Oxidized thioredoxin | cytosol | 1.17.4.1 | Gmet_1297 | -
DGK1: deoxyguanylate kinase (dGMP:ATP) | ATP + dGMP <-> ADP + dGDP | cytosol | 2.7.4.8 | Gmet_2327 | -
NDPK5: nucleoside-diphosphate kinase (ATP:dGDP) | ATP + dGDP <-> ADP + dGTP | cytosol | 2.7.4.6 | Gmet_2686 | -
NTPP1: Nucleoside triphosphate pyrophosphorylase (dgtp) | dGTP + H2O -> dGMP + H+ + Diphosphate | cytosol | 3.6.1.-, 3.6.1.19, 3.6.1.9 | Gmet_2399 | -
NTPTP1: Nucleoside triphosphate tripolyhydrolase | dGTP + H2O -> Deoxyguanosine + Inorganic triphosphate | cytosol | 3.1.5.1 | Gmet_1762 | -
ADK2: adenylate kinase (Inorganic triphosphate) | AMP + Inorganic triphosphate <-> ADP + Diphosphate | cytosol | 2.7.4.3 | Gmet_0647 | -
RNDR4: ribonucleoside-diphosphate reductase (UDP) | Reduced thioredoxin + UDP -> dUDP + H2O + Oxidized thioredoxin | cytosol | 1.17.4.1 | Gmet_1297 | -
NDPK6: nucleoside-diphosphate kinase (ATP:dUDP) | ATP + dUDP <-> ADP + dUTP | cytosol | 2.7.4.6 | Gmet_2686 | -
DUTPDP: dUTP diphosphatase | dUTP + H2O -> dUMP + H+ + Diphosphate | cytosol | 3.6.1.23 | Gmet_1593 | -

Genes: Gmet_2201, Gmet_0647, Gmet_2683, Gmet_0048, Gmet_1790, Gmet_1170, Gmet_0988, Gmet_1422, Gmet_1943, Gmet_3260, Gmet_2905, Gmet_2903, Gmet_1769, Gmet_1771, Gmet_1774, Gmet_0661, Gmet_0700, Gmet_0782, Gmet_0957, Gmet_0987, Gmet_2417, Gmet_2629, Gmet_3085, Gmet_0849, Gmet_1365, Gmet_1919, Gmet_1991, Gmet_2559, Gmet_2714, Gmet_2999, Gmet_3275, Gmet_3476, Gmet_0018, Gmet_1560, Gmet_2817, Gmet_1622, Gmet_0239, Gmet_3524, Gmet_1276, Gmet_0865, Gmet_1168, Gmet_1888, Gmet_2327, Gmet_0043, Gmet_0049, Gmet_0069, Gmet_0773, Gmet_0840, Gmet_1298, Gmet_1706, Gmet_1914, Gmet_1917, Gmet_2425, Gmet_2721, Gmet_2982, Gmet_1841, Gmet_1842, Gmet_1770, Gmet_2318, Gmet_3250, Gmet_1593, Gmet_1845, Gmet_3193, Gmet_2325, Gmet_2399, Gmet_1939, Gmet_2292, Gmet_2716, Gmet_2293, Gmet_2684, Gmet_0072, Gmet_0945, Gmet_1989, Gmet_2686, Gmet_1875, Gmet_1762, Gmet_1355, Gmet_1938, Gmet_2904, Gmet_1844, Gmet_0916, Gmet_1940, Gmet_1941, Gmet_1274, Gmet_1297, Gmet_0378, Gmet_1768, Gmet_1252